Data on one enzyme class from the literature (BRENDA)
Reaction: ATP + D-hamamelose = ADP + D-hamamelose 2'-phosphate
Natural substrates and products in Kluyvera cryocrescens: ATP + D-hamamelose -> ADP + hamamelose 2'-phosphate (initial step of the catabolic reaction sequence for dissimilation of hamamelose) [Beck 1980]
Substrates and products in Kluyvera cryocrescens: ATP + D-hamamelitol -> ADP + D-hamamelitol 2'-phosphate (poor substrate) [Beck 1980]; ATP + D-hamamelose -> ADP + hamamelose 2'-phosphate (specific for hamamelose) [Beck 1980]; no substrates: D-glucose, D-glucosamine, D-fructose, D-mannose, D-galactose, D-arabinose, D-xylose [Beck 1980]
Activators (+) in Kluyvera cryocrescens: enzyme is induced by growing on D-hamamelose [Beck 1980]
Inhibitors (-) in Kluyvera cryocrescens: ATP (above 7 mM: significant substrate inhibition) [Beck 1980]; hamamelose (above 5 mM: significant substrate inhibition) [Beck 1980]
KM in Kluyvera cryocrescens: 2.5 mM for ATP (at 30°C, pH 7.5) [Beck 1980]; 3 mM for D-hamamelose (at 30°C, pH 7.5) [Beck 1980]
Specific activity in Kluyvera cryocrescens: 2.6-6.6 µmol/min/mg (at 30°C, pH 7.5) [Beck 1980]
Molecular weight in Kluyvera cryocrescens: 21000 Da (gel filtration) [Beck 1980]
pH optimum in Kluyvera cryocrescens: 7.5 [Beck 1980]
pH range in Kluyvera cryocrescens: 6.6-8.5 (10% of maximal activity at pH 6.6, 80% of maximal activity at pH 8.5) [Beck 1980]
Temperature optimum in Kluyvera cryocrescens: 30 °C (assay at) [Beck 1980]
pH stability in Kluyvera cryocrescens: 6.4 (optimal enzyme stability in the crude extract at) [Beck 1980]
Stability in Kluyvera cryocrescens: no stabilization by dithioerythritol, mercaptoethanol, glycerol or bovine serum albumin [Beck 1980]; purified enzyme is very labile, 4 mM D-hamamelose, added to storage buffer, stabilizes [Beck 1980]
Storage in Kluyvera cryocrescens: -20°C, purified enzyme, within 10 days, complete loss of activity [Beck 1980]; low temperatures, 4 mM hamamelose, protein concentration not lower than 0.2 mg/ml, stable [Beck 1980]
Purification in Kluyvera cryocrescens: partial, 51fold [Beck 1980]
Natural substrates and products in Kluyvera cryocrescens 627: ATP + D-hamamelose -> ADP + hamamelose 2'-phosphate (initial step of the catabolic reaction sequence for dissimilation of hamamelose) [Beck 1980]
Substrates and products in Kluyvera cryocrescens 627: ATP + D-hamamelitol -> ADP + D-hamamelitol 2'-phosphate (poor substrate) [Beck 1980]; ATP + D-hamamelose -> ADP + hamamelose 2'-phosphate (specific for hamamelose) [Beck 1980]; no substrates: D-glucose, D-glucosamine, D-fructose, D-mannose, D-galactose, D-arabinose, D-xylose [Beck 1980]

Enzyme: EC 2.7.1.102: hamamelose kinase.
Class: Transferases > Transferring phosphorus-containing groups > Phosphotransferases with an alcohol group as acceptor
Synonyms: ATP/hamamelose 2'-phosphotransferase, hamamelose kinase (phosphorylating), hamamelosekinase (ATP:hamamelose 2'-phosphotransferase), kinase, hamamelose (phosphorylating)
Protein in Kluyvera cryocrescens: grown on D-hamamelose [Beck 1980]
Protein in Kluyvera cryocrescens 627: grown on D-hamamelose [Beck 1980]

References:
[Beck 1980] Beck, E.; Wieczorek, J.; Reinecke, W. Purification and properties of hamamelosekinase (1980), Eur. J. Biochem., 107, 485-489.